Text mining of the figure suggests these Homo sapiens genes: CBS, PFKFB3, PRMT1, F2

Caption: Stress-induced CO production suppresses CBS activity, results in a decrease in methylated PFKFB3. Arginine methylation of PFKFB3 (R131/134) stabilizes the enzyme to enhance glycolysis through the augmentation of F-2,6-BP, an allosteric activator of PFK1. On the other hand, unmethylated PFKFB3 is prone to polyubiquitination (K142), leading to the ubiquitin/proteasome pathway-dependent degradation of the enzymes. As a result, methylated PFKFB3 is decreased to shift glucose biotransformation towards PPP. Acceleration of PPP increases cellular NADPH amounts, providing a reducing equivalent for glutathione that benefits enhancement of chemoresistance and/or amelioration of oxidative stress during proliferation of cancer cells.
Paper: Reduced methylation of PFKFB3 in cancer cells shunts glucose towards the pentose phosphate pathway. Takehiro Yamamoto, et al. Nat Commun. 2014 Mar 17;5:3480. PMC3959213, F10
Pathway figure: Reduced methylation of PFKFB3 in cancer cells shunts glucose towards the pentose phosphate pathway
